MNXR122361: RXN-8531.c

Reaction: abieta-8,11,13-triene (MNXM11312) + H(+) (MNXM1) + O2 (MNXM735438) + NADPH (MNXM738702) = NADP(+) (MNXM5) + dehydroabietadienol (MNXM738350) + H2O (WATER)
Mass and charge balanced.
EC numbers: 1.14.13; 1.14.13.-

The same reaction in each source database:
- MetaCyc RXN-8531: H+ + abieta-8,11,13-triene + NADPH + dioxygen => dehydroabietadienol + NADP+ + H2O
- ModelSEED rxn24987 (RXN-8531.c): NADPH + O2 + H+ + dehydroabietadiene = H2O + NADP + dehydroabietadienol
